Calcium Carbonate
Homo sapiens, Comparative Toxicogenomics Database, MeSH D002119

Calcium Carbonate results in decreased expression of protein:
- PTH, PTHLH (PMID 16006300)
- BGLAP (PMID 2027271)

Calcium Carbonate analog results in increased activity of protein:
- CAPN1, CASP3 (PMID 24412303)

Calcium Carbonate analog results in increased expression of:
- DDIT3 (PMID 24412303)

Calcium Carbonate affects the expression of protein:
- PTH (PMID 8481062)
